FAH
Organism: Homo sapiens
Identifier: P16930
Protein name: Fumarylacetoacetase

Regulation collected from pathway and interaction resources:
MYC (Myc proto-oncogene protein) activates FAH [SPIKE; PMID 17093053]
MYC (Myc proto-oncogene protein) induces transcription of FAH [DoRothEA-A, HTRI, HTRIdb, RegNetwork, TRED, DoRothEA confidence A; PMID 12695333]
Small molecules without a cited paper, each acts on FAH: 216239, 42611257 [CancerDrugsDB]

Intercellular roles and location: extracellular, intracellular